Pathway figure: Fgf and Sdf-1 Pathways Interact during Zebrafish Fin Regeneration
Paper: Fgf and Sdf-1 Pathways Interact during Zebrafish Fin Regeneration. Mohamed Bouzaffour, et al. PLoS One. 2009;4(6):e5824. PMC2688747, F4
Text mining of the figure suggests these Danio rerio genes: wnt10a, wnt5b, fgf20a, cxcr7, cxcr4b, cxcr4a
Text mining of the figure suggests these Homo sapiens genes: WNT10A, WNT5B, FGFR1
Text mining of the figure suggests these Mus musculus genes: Wnt10a, Wnt5b, Fgfr1

Caption: Amputation of the caudal fin triggers wnt10a expression which then activates fgf20 in a β-catenin-dependent mechanism . Fgf signalling (most likely through FgfR1) activates the expression of the chemokine sdf1 and its receptors cxcr4a and b, and then inhibits cxcr7 expression. In return Sdf1a exerts a negative feedback on fgf20a expression in parallel to Wnt5b. We propose that as soon as the level of Fgf20a protein decreases, this allows cxcr7 expression, Cxcr7 subsequently down regulating fgf20a in parallel to Wnt 5b. In this context the SDF1 pathway amplifies the negative regulation of fgf20a expression. In summary, Sdf1 thus plays two roles in fin regeneration. First it mediates Fgf activity to promote proliferation of epithelial cells , second it subsequently switches off Fgf activity by down regulating fgf20 expression.
